CMP-2-keto-3-deoxy-D-glycero-D-galacto-nononate biosynthesis
Source: HumanCyc, through Pathway Commons. Organism: Homo sapiens.
Genes (1): HKDC1
Small molecules (7): 3-deoxy-D-glycero-beta-D-galacto-nonulosonate 9-phosphate(3-); CMP-3-deoxy-D-glycero-beta-D-galacto-nonulosonate(2-); CTP(4-); D-mannopyranose; D-mannopyranose 6-phosphate(2-); deaminoneuraminic acid; phosphonatoenolpyruvate
These relations were computed from reaction records, so a cited paper may support only one of the underlying steps.

Network:
D-mannopyranose is consumed under control of HKDC1.
Each of CTP(4-), deaminoneuraminic acid is used to produce CMP-3-deoxy-D-glycero-beta-D-galacto-nonulosonate(2-).
D-mannopyranose is used to produce D-mannopyranose 6-phosphate(2-).
Each of phosphonatoenolpyruvate, D-mannopyranose 6-phosphate(2-) is used to produce 3-deoxy-D-glycero-beta-D-galacto-nonulosonate 9-phosphate(3-).
3-deoxy-D-glycero-beta-D-galacto-nonulosonate 9-phosphate(3-) is used to produce deaminoneuraminic acid.
HKDC1 controls production of D-mannopyranose 6-phosphate(2-).
CTP(4-) reacts with deaminoneuraminic acid.
phosphonatoenolpyruvate reacts with D-mannopyranose 6-phosphate(2-).